Janus kinase 1
KEGG ortholog K11217
Symbol: JAK1
EC: 2.7.10.2

Pathways:
EGFR tyrosine kinase inhibitor resistance (map01521)
PI3K-Akt signaling pathway (map04151)
Necroptosis (map04217)
Osteoclast differentiation (map04380)
Signaling pathways regulating pluripotency of stem cells (map04550)
Toll-like receptor signaling pathway (map04620)
NOD-like receptor signaling pathway (map04621)
JAK-STAT signaling pathway (map04630)
Th1 and Th2 cell differentiation (map04658)
Th17 cell differentiation (map04659)
Leishmaniasis (map05140)
Toxoplasmosis (map05145)
Tuberculosis (map05152)
Hepatitis C (map05160)
Hepatitis B (map05161)
Measles (map05162)
Human cytomegalovirus infection (map05163)
Influenza A (map05164)
Human papillomavirus infection (map05165)
Human T-cell leukemia virus 1 infection (map05166)
Kaposi sarcoma-associated herpesvirus infection (map05167)
Herpes simplex virus 1 infection (map05168)
Epstein-Barr virus infection (map05169)
Coronavirus disease - COVID-19 (map05171)
Pathways in cancer (map05200)
Viral carcinogenesis (map05203)
Pancreatic cancer (map05212)
PD-L1 expression and PD-1 checkpoint pathway in cancer (map05235)

Diseases:
Autoinflammation, immune dysregulation, and eosinophilia (H02537)

Functional classification:
KEGG Orthology (KO) > Brite Hierarchies > Protein families: metabolism > Protein kinases
Enzymes > 2. Transferases > 2.7  Transferring phosphorus-containing groups > 2.7.10  Protein-tyrosine kinases > 2.7.10.2  non-specific protein-tyrosine kinase
Protein kinases > Non-receptor tyrosine kinases > JAK family [OT]

Genes in model organisms:
Homo sapiens (human): JAK1
Mus musculus (house mouse): Jak1
Rattus norvegicus (rat): Jak1
Danio rerio (zebrafish): jak1

Cross-references:
GO: 0004715

References:
Wilks AF et al. Two novel protein-tyrosine kinases, each with a second phosphotransferase-related catalytic domain, define a new class of protein kinase. Mol Cell Biol 11:2057-65 (1991) PMID:1848670
